Pathway: steroid biosynthesis
Organism: Oncorhynchus mykiss (Rainbow trout) (Salmo gairdneri)

Class: Lipid metabolism

Member: Steroid 17-alpha-hydroxylase/17,20 lyase, gene cyp17a1, UniProt P30437, EC 1.14.14.19, 1.14.14.32
  a C21-steroid + reduced [NADPH--hemoprotein reductase] + O2 = a 17alpha-hydroxy-C21-steroid + oxidized [NADPH--hemoprotein reductase] + H2O + H(+) [RHEA:65760]
  17alpha-hydroxyprogesterone + reduced [NADPH--hemoprotein reductase] + O2 = androst-4-ene-3,17-dione + acetate + oxidized [NADPH--hemoprotein reductase] + H2O + 2 H(+) [RHEA:14753]
  17alpha-hydroxypregnenolone + reduced [NADPH--hemoprotein reductase] + O2 = 3beta-hydroxyandrost-5-en-17-one + acetate + oxidized [NADPH--hemoprotein reductase] + H2O + 2 H(+) [RHEA:50244]
  Cofactors: heme
  Regulation: Regulated predominantly by intracellular cAMP levels.
  Location: Membrane
  Function: Conversion of pregnenolone and progesterone to their 17-alpha-hydroxylated products and subsequently to dehydroepiandrosterone (DHEA) and androstenedione. Catalyzes both the 17-alpha-hydroxylation and the 17,20-lyase reaction.
